Organism: Homo sapiens

Ligands in cell-cell communication lists:
- 17-Epiestriol: listed by MetaLinksDB; metabolite binding; score 393
- 17-Hydroxyprogesterone: listed by MetaLinksDB; metabolite binding; score 443
- 17a-Ethynylestradiol: listed by MetaLinksDB; metabolite binding; score 230
- 5b-Dihydrotestosterone: listed by MetaLinksDB; metabolite binding; score 212
- 9-cis-Retinoic acid: listed by MetaLinksDB; metabolite binding; score 283
- Aldosterone: listed by MetaLinksDB; metabolite binding; score 358
- Androstanedione: listed by MetaLinksDB; metabolite binding; score 290
- Androstenedione: listed by MetaLinksDB; metabolite binding; score 284
- Androstenol: listed by MetaLinksDB; metabolite binding; score 513; score 506
- Bexarotene: listed by MetaLinksDB; metabolite binding; score 274
- Budesonide: listed by MetaLinksDB; metabolite binding; score 322
- Calcitriol: listed by MetaLinksDB; metabolite binding; score 518
- Cholic acid: listed by MetaLinksDB; metabolite binding; score 759
- Crustecdysone: listed by MetaLinksDB; metabolite binding; score 334
- Danazol: listed by MetaLinksDB; metabolite binding; score 347
- Desoximetasone: listed by MetaLinksDB; metabolite binding; score 389
- Dexamethasone: listed by MetaLinksDB; metabolite binding; score 300
- Dihydrotestosterone: listed by MetaLinksDB; metabolite binding; score 497
- Epitestosterone: listed by MetaLinksDB; metabolite binding; score 291
- Estradiol: listed by MetaLinksDB; metabolite binding; score 851
- Ethynodiol Diacetate: listed by MetaLinksDB; metabolite binding; score 351
- Flunisolide: listed by MetaLinksDB; metabolite binding; score 294
- Fluocinonide: listed by MetaLinksDB; metabolite binding; score 437
- Fluorometholone: listed by MetaLinksDB; metabolite binding; score 249
- Flurandrenolide: listed by MetaLinksDB; metabolite binding; score 346
- Fluticasone propionate: listed by MetaLinksDB; metabolite binding; score 385
- Isoursodeoxycholic acid: listed by MetaLinksDB; metabolite binding; score 393
- Liothyronine: listed by MetaLinksDB; metabolite binding; score 335
- Lithocholic acid: listed by MetaLinksDB; metabolite binding; score 562
- Methyltestosterone: listed by MetaLinksDB; metabolite binding; score 352
- Mifepristone: listed by MetaLinksDB; metabolite binding; score 509
- Nandrolone: listed by MetaLinksDB; metabolite binding; score 363
- Norethindrone: listed by MetaLinksDB; metabolite binding; score 446
- Oleic acid: listed by MetaLinksDB; metabolite binding; score 388
- PA(16:0/16:0): listed by MetaLinksDB; metabolite binding; score 484
- Prednisolone: listed by MetaLinksDB; metabolite binding; score 306
- Progesterone: listed by MetaLinksDB; metabolite binding; score 441
- Spironolactone: listed by MetaLinksDB; metabolite binding; score 227
- Stanozolol: listed by MetaLinksDB; metabolite binding; score 301
- Testosterone: listed by MetaLinksDB; metabolite binding; score 369
- Testosterone Propionate: listed by MetaLinksDB; metabolite binding; score 310
- all-trans-Retinoic acid: listed by MetaLinksDB; metabolite binding; score 483

Receptor: ESRRB
Protein name: Steroid hormone receptor ERR2